Complex: RNA decapping and exonuclease complex, DCP1A variant
Organism: Homo sapiens
Complex Portal accession: CPX-2870

Removes the 7-methyl guanine cap structure from mRNA molecules, yielding a 5'-phosphorylated mRNA fragment and 7m-GDP. This is a critical step in bulk mRNA turnover and also in specific mRNA decay pathways triggered by the presence of AU-rich elements, a nonsense codon or miRNA-binding sites. Decapping inhibits translation initiation and commits the mRNA to full degradation by the 5'-to-3' exonuclease XRN1. Additional proteins, for example the microprotein NBDY (A0A0U1RRE5) may bind to the protein and regulate target specificity and also subcellular location of the complex.

Properties: EDC4 serves as a scaffold for complex assembly, providing binding sites for DCP1, DCP2 and XRN1. DCP2 and XRN1 bind simultaneously to the EDC4 C-terminal domain through short linear motifs. Trimerization, via an antiparallel assembly comprised of three kinked alpha-helices, is required for DCP1 to be incorporated into the active complex and for efficient mRNA decapping.

Gene Ontology: deadenylation-dependent decapping of nuclear-transcribed mRNA (GO:0000290); nuclear-transcribed mRNA catabolic process, deadenylation-dependent decay (GO:0000288); 5'-3' exoribonuclease activity (GO:0004534); P-body (GO:0000932); 5'-(N(7)-methylguanosine 5'-triphospho)-[mRNA] hydrolase activity (GO:0140933)

Components:
DDX6 (Probable ATP-dependent RNA helicase DDX6, UniProt P26196)
EDC4 (Enhancer of mRNA-decapping protein 4, UniProt Q6P2E9)
DCP2 (m7GpppN-mRNA hydrolase, UniProt Q8IU60)
XRN1 (5'-3' exoribonuclease 1, UniProt Q8IZH2)
EDC3 (Enhancer of mRNA-decapping protein 3, UniProt Q96F86)
DCP1A (mRNA-decapping enzyme 1A, UniProt Q9NPI6), 3 copies

EC: 3.6.1.62, 3.1.13
Rhea reactions: RHEA:67484
Reactome: R-HSA-429991
Evidence: biological system reconstruction evidence based on inference from background scientific knowledge used in manual assertion (ECO:0005547)
References: PMID 24510189, PMID 34827671